A glycan

[Properties]
Mass: 972.9 (Cer)
Composition: (Gal)6 (Cer)1

The glycan described above: (Gal)6 (Cer)1
KEGG glycan G05232

[Cross-references]
CCSD
GlyTouCan: G34592TA
JCGGDB: JCGG-STR026343
